Organism: Homo sapiens

Regulation collected from pathway and interaction resources:
1. CEBPA (CCAAT/enhancer-binding protein alpha) induces transcription of [this gene product] [ExTRI, NTNU.Curated; PMID 22577844]
2. Binding partners, no direction known: AKTIP [HPRD, SPIKE; PMID 16169070]; SMAD9 [HPRD, SPIKE; PMID 15231748]

Intercellular roles and location: intracellular

Target: TWNK
Identifier: Q96RR1
Protein name: Twinkle mtDNA helicase